Relations of Homo sapiens GARS1 in KEGG, through Pathway Commons
The pairs below are inferred automatically from reactions and complexes. Any citations are for those, not for the pair itself.

GARS1 catalyses a step that follows the step catalysed by AGXT [PMID 6783036]; ALAS1; ALAS2; AMT; ANPEP; ATIC; BAAT; DAO; DLD; GART; GATM; GCAT [PMID 3536927, 10712613, 12690580]; GLDC; GNMT; GSS; LAP3; PIPOX [PMID 10642506]; SARDH [PMID 10444331, 12690580, 22825317].
GARS1 catalyses a step that precedes the step catalysed by ACSL4; ACSM5; ACSS2; ADK; ADPGK; ASNS; ASS1; CARNS1; DCK; FBP1; GMPS; HLCS; LIPT1; NADSYN1; NME1; NME1-NME2; NME2; NME3; NME4; NME5; NME6; NME7; NT5C; PAPSS2; PKLR.
GARS1 catalyses a step that precedes the step catalysed by PKM; PPCS; SEPHS1; SLC27A5.